Text mining of the figure suggests these Homo sapiens genes: CTD, TRIM25, RIPK3, MLKL, TBK1, IRF3, IRF7, MAVS, ZBP1
Text mining of the figure suggests these Mus musculus genes: Trim25, Ripk3, Mlkl, Tbk1, Irf3, Irf7, Mavs, Zbp1

Caption: RIG-I and ZBP1 signalling after detection of influenza A virus RNA. After binding to aberrant IAV RNA molecules, RIG-I induces innate immune signalling via the MAVS signalling cascade. MAVS activates the IRF and the NF-κB pathway which lead to the production of IFNβ and inflammatory cytokines, respectively. ZBP1 binds viral RNA in the nucleus and triggers RIPK3 mediated necrosis. Viral antagonists PA-X, NS1 and PB1-F2 that block certain steps of the immune signalling pathways are also indicated.
Paper: Influenza Virus RNA Synthesis and the Innate Immune Response. Sabrina Weis, et al. Viruses. 2021 May;13(5):780. PMC8146608, F4
Pathway figure: Influenza Virus RNA Synthesis and the Innate Immune Response
